Caption: Dual-pathway management and escalation strategy for perioperative Kounis syndrome
Paper: Kounis Syndrome in Cardiac Surgery: Pathophysiology, Antimicrobial Triggers, and Perioperative Recognition and Management. Vasileios Leivaditis, et al. Med Sci (Basel). 2026 Jun;14(2). PMC13214872, F3
Pathway figure: Kounis Syndrome in Cardiac Surgery: Pathophysiology, Antimicrobial Triggers, and Perioperative Recognition and Management
